Relations of Homo sapiens PLIN3 in PhosphoSitePlus, through Pathway Commons

PLIN3 has its phosphorylation controlled by CHEK2 [PMID 34077757].